A compound

[Properties]
  Formula: C18H27NO
  Exact mass: 273.2093
  Mol weight: 273.4131

[Classification]
  Narcotics and psychotropics in Japan [br08308.html] > Narcotics by Cabinet Order Article 1 (157 substances)

The compound described above: 1-[1-(3-Methoxyphenyl)cyclohexyl]piperidine
KEGG compound C22809
Also called: 3-Methoxyphencyclidine

[Cross-references]
  CAS: 72242-03-6
